EC 1.1.9.1: alcohol dehydrogenase (azurin)

Other names: QHEDH
Class: Oxidoreductases (EC 1.-.-.-) > Acting on the CH-OH group of donors (EC 1.1.-.-) > With a copper protein as acceptor (EC 1.1.9.-)
Reaction catalysed:
- 2 oxidized [azurin] + a primary alcohol = 2 reduced [azurin] + an aldehyde + 2 H(+)
Rhea reactions: 2 oxidized [azurin] + a primary alcohol = 2 reduced [azurin] + an aldehyde + 2 H(+) (RHEA:51148)
Comments:
- Occurs in Comamonas and Pseudomonas.
- Does not require an amine activator.
- Oxidizes a wide range of primary and secondary alcohols, and also aldehydes and large substrates such as sterols; methanol is not a substrate.
- Usually assayed with phenazine methosulfate or ferricyanide.
- Like all other quinoprotein alcohol dehydrogenases it has an 8-bladed 'propeller' structure, a calcium ion bound to the PQQ in the active site and an unusual disulfide ring structure in close proximity to the PQQ.
- Formerly EC 1.1.98.1.
Cofactors recorded on its proteins: pyrroloquinoline quinone (3), Ca(2+) (3), heme c (3)

Swiss-Prot proteins (3 in 2 organisms):
- Comamonas testosteroni (Pseudomonas testosteroni): qheDH (Q46444)
- Pseudomonas putida (Arthrobacter siderocapsulatus): qgdA (Q4W6G0), qbdA (Q8GR64)
